CDP-diacylglycerol biosynthesis in Shewanella sp. (strain MR-7)

Class: Phospholipid metabolism

Sub-pathway: CDP-diacylglycerol from sn-glycerol 3-phosphate
Step 1 of 3: Glycerol-3-phosphate acyltransferase, gene plsB (Shewmr7_3861), UniProt Q0HPW7, EC 2.3.1.15
  sn-glycerol 3-phosphate + an acyl-CoA = a 1-acyl-sn-glycero-3-phosphate + CoA [RHEA:15325]
  Location: Cell inner membrane; Peripheral membrane protein; Cytoplasmic side
  Evidence for the pathway: by sequence model
